Cell Signaling Pathways and Non-Coding RNAs by Baicalein in Different Cancers
Regulation of Cell Signaling Pathways and Non-Coding RNAs by Baicalein in Different Cancers. Ammad Ahmad Farooqi, et al. Int J Mol Sci. 2022 Aug;23(15):8377. PMC9368823, F2

Diagrammatic representation of AKT/mTOR pathway. (A) AKT phosphorylates TSC2 and GTP-loaded RHEB activates mTORC1 (mammalian TOR complex 1). However, TSC1/TSC2-mediated hydrolysis of GTP to GDP switched RHEB from a functionally active GTP-bound state to an inactive GDP-bound state and inhibited the functions of mTOR. (B) DDIT4 has been documented to block the activity of mTORC1 by activation of TSC1/2 complexes. (C,D) Baicalein inhibited mTORC1 (RAPTOR) and mTORC1-mediated phosphorylation of 4EBP1 and S6K.

Possible Homo sapiens genes, matched automatically to the figure's text: RICTOR, DDIT4, TSC2, TSC1, RHEB
